MNXR198032: CofF protein

Reaction: coenzyme gamma-F420-2 (MNXM1364225) + ATP (MNXM3) + L-glutamate (MNXM741173) = coenzyme alpha-F420-3 (MNXM1372104) + 5 H(+) (MNXM1) + ADP (MNXM40333) + phosphate (MNXM9)
Mass and charge balanced.
Compounds:
- coenzyme gamma-F420-2 (MNXM1364225; chebi:16848), C29H36N5O18P, charge 0, SMILES C[C@H](OP(=O)(O)OC[C@@H](O)[C@@H](O)[C@@H](O)CN1C2=CC(O)=CC=C2C=C2C(=O)NC(=O)N=C21)C(=O)N[C@@H](CCC(=O)N[C@@H](CCC(=O)O)C(=O)O)C(=O)O
- ATP (MNXM3; chebi:30616), C10H12N5O13P3, charge -4, SMILES NC1=NC=NC2=C1N=CN2[C@@H]1O[C@H](COP(=O)([O-])OP(=O)([O-])OP(=O)([O-])[O-])[C@@H](O)[C@H]1O
- L-glutamate (MNXM741173; chebi:29985), C5H8NO4, charge -1, SMILES [NH3+][C@@H](CCC(=O)[O-])C(=O)[O-]
- coenzyme alpha-F420-3 (MNXM1372104; seedM:cpd24803), C34H38N6O21P, charge -5, SMILES C[C@H](OP(=O)([O-])OC[C@@H](O)[C@@H](O)[C@@H](O)CN1C2=CC(O)=CC=C2C=C2C(=O)NC(=O)N=C21)C(=O)N[C@@H](CCC(=O)N[C@@H](CCC(=O)[O-])C(=O)N[C@@H](CCC(=O)[O-])C(=O)[O-])C(=O)[O-]
- H(+) (MNXM1; mnx:PROTON), H, charge 1, SMILES [H+]
- ADP (MNXM40333; chebi:456216), C10H12N5O10P2, charge -3, SMILES NC1=NC=NC2=C1N=CN2[C@@H]1O[C@H](COP(=O)([O-])OP(=O)([O-])[O-])[C@@H](O)[C@H]1O
- phosphate (MNXM9; chebi:43474), HO4P, charge -2, SMILES [H]OP(=O)([O-])[O-]
EC numbers: 6.3.2.32 (coenzyme gamma-F420-2:alpha-L-glutamate ligase)

The same reaction in each source database:
- ModelSEED rxn24604 (CofF protein; L-glutamate:coenzyme gamma-F420-2 (ADP-forming); MJ1001; RXN-8087.c; coenzyme gamma-F420-2:alpha-L-glutamate ligase; gamma-F420-2:alpha-L-glutamate ligase): ATP + L-Glutamate + coenzyme F420-2 = ADP + Phosphate + H+ + coenzyme alpha-F420-3
